Biosynthesis of Luxocinnamycin A, Luxocinnamycin B, Luxocinnamycin C, Luxocinnamycin D in Streptomyces sp.

Organism: Streptomyces sp. (NCBI taxon 1931)
Biosynthetic class: NRPS, Type I (thioesterases lxc23 (Type I), lxc26 (Type I), lxc4 (Type II); release by macrolactonization [doi:10.1021/jacs.5c13143]; release by hydrolysis [doi:10.1021/jacs.5c13143]); PKS, Type II arylpolyene (cyclases lxc13, lxc12, lxc14)
Locus: PX209542, positions 1-66103. Evidence linking the locus to the compound: Correlation of genomic and metabolomic data [doi:10.1021/jacs.5c13143]
Annotation: completeness complete, quality questionable.

Compounds
Luxocinnamycin A: C51H56N8O14, 1004.3900 Da; SMILES CC1=C(/C=C/C(N[C@@H](COC([C@H](CC(O)=O)NC([C@@H](NC([C@H](N2)CC3=CC=CC=C3)=O)[C@H](C(C4=CC=CC=C4N)=O)O)=O)=O)C(O[C@H](C)[C@H](NC([C@H](NC(CN)=O)CC5=CC=CC=C5)=O)C2=O)=O)=O)C=CC=C1; bioactivity: antiproliferative; structure evidence: NMR [doi:10.1021/jacs.5c13143]; MS/MS [doi:10.1021/jacs.5c13143]; Mass spectrometry [doi:10.1021/jacs.5c13143]; Chemical derivatisation [doi:10.1021/jacs.5c13143]
Luxocinnamycin B: C40H44N6O12, 800.3000 Da; SMILES CC1=C(/C=C/C(N[C@@H](CO)C(N[C@@H]([C@@H](C)O)C(N[C@H](CC2=CC=CC=C2)C(N[C@@H]([C@@H](O)[C@@](C(C=CC=C3)=C3N4)(O)N5[C@@H](CC(O)=O)C4=O)C5=O)=O)=O)=O)=O)C=CC=C1; structure evidence: NMR [doi:10.1021/jacs.5c13143]; MS/MS [doi:10.1021/jacs.5c13143]; Mass spectrometry [doi:10.1021/jacs.5c13143]; Chemical derivatisation [doi:10.1021/jacs.5c13143]
Luxocinnamycin C: C26H31N3O7, 497.2200 Da; SMILES CC1=C(/C=C/C(N[C@@H](CO)C(N[C@@H]([C@@H](C)O)C(N[C@H](CC2=CC=CC=C2)C(O)=O)=O)=O)=O)C=CC=C1; structure evidence: NMR [doi:10.1021/jacs.5c13143]; MS/MS [doi:10.1021/jacs.5c13143]; Mass spectrometry [doi:10.1021/jacs.5c13143]; Chemical derivatisation [doi:10.1021/jacs.5c13143]
Luxocinnamycin D: C13H15NO4, 249.1000 Da; SMILES CC1=C(/C=C/C(N[C@@H](CO)C(O)=O)=O)C=CC=C1; structure evidence: NMR [doi:10.1021/jacs.5c13143]; MS/MS [doi:10.1021/jacs.5c13143]; Mass spectrometry [doi:10.1021/jacs.5c13143]; Chemical derivatisation [doi:10.1021/jacs.5c13143]

Annotated genes
lxc37 (XZP31616.1): polyprenyl synthetase family protein
lxc26 (XZP31626.1): non-ribosomal peptide synthetase
lxc25 (XZP31627.1): non-ribosomal peptide synthetase
lxc24 (XZP31628.1): non-ribosomal peptide synthetase
lxc23 (XZP31629.1): non-ribosomal peptide synthetase
lxc8 (XZP31644.1): beta-ketoacyl-[acyl-carrier-protein] synthase family protein
XZP31652.1: non-ribosomal peptide synthetase
lxc43 (XZP31610.1): DUF6269 family protein
lxc42 (XZP31611.1): AfsR/SARP family transcriptional regulator
lxc41 (XZP31612.1): hypothetical protein
lxc40 (XZP31613.1): AfsR/SARP family transcriptional regulator
lxc39 (XZP31614.1): acyl-CoA carboxylase epsilon subunit
lxc38 (XZP31615.1): acyl-CoA carboxylase subunit beta
lxc36 (XZP31617.1): hypothetical protein
lxn34 (XZP31618.1): MMPL family transporter
lxc33 (XZP31619.1): ABC1 kinase family protein
lxc32 (XZP31620.1): cytochrome P450
lxc31 (XZP31621.1): hypothetical protein
lxc30 (XZP31622.1): DUF3995 domain-containing protein
lxc29 (XZP31623.1): tryptophan 2,3-dioxygenase family protein
lxc28 (XZP31624.1): ABC transporter permease
lxc27 (XZP31625.1): ATP-binding cassette domain-containing protein
lxc22 (XZP31630.1): MbtH family protein
lxc21 (XZP31631.1): 2-hydroxychromene-2-carboxylate isomerase
lxc20 (XZP31632.1): 3-oxoacyl-[acyl-carrier-protein] reductase
lxc19 (XZP31633.1): 3-hydroxyacyl-ACP dehydratase FabZ family protein
lxc18 (XZP31634.1): 3-hydroxyacyl-ACP dehydratase FabZ family protein
lxc17 (XZP31635.1): acyl carrier protein
lxc16 (XZP31636.1): beta-ketoacyl synthase N-terminal-like domain-containing protein
lxc15 (XZP31637.1): hypothetical protein
lxc14 (XZP31638.1): putative cyclase
lxc13 (XZP31639.1): putative cyclase
lxc12 (XZP31640.1): putative cyclase
lxc11 (XZP31641.1): putative thioesterase
lxc10 (XZP31642.1): alpha/beta fold hydrolase
lxc9 (XZP31643.1): beta-ketoacyl synthase N-terminal-like domain-containing protein
lxc7 (XZP31645.1): beta-ketoacyl-[acyl-carrier-protein] synthase family protein
lxc6 (XZP31646.1): acyl carrier protein
lxc5 (XZP31647.1): IclR family transcriptional regulator
lxc4 (XZP31648.1): thioesterase II family protein
lxc3 (XZP31649.1): ACP S-malonyltransferase
lxc2 (XZP31650.1): LuxR family transcriptional regulator
lxc1 (XZP31651.1): helix-turn-helix transcriptional regulator

Assembly line
Module Module 1 on lxc23 (NRPS type1): condensation (Starter) - adenylation selecting Ser [NMR [doi:10.1021/jacs.5c13143]] - PCP
Module Module 2 on lxc24 (NRPS type1): adenylation selecting Gly [NMR [doi:10.1021/jacs.5c13143]] - PCP
Module Module 3 on lxc24 (NRPS type1): condensation (LCL) - adenylation selecting Phe [NMR [doi:10.1021/jacs.5c13143]] - epimerase - PCP. inactive
Module Module 4 on lxc25 (NRPS type1): condensation (DCL) - adenylation selecting Thr [NMR [doi:10.1021/jacs.5c13143]] - PCP
Module Module 5 on lxc25 (NRPS type1): condensation (LCL) - adenylation selecting Phe [NMR [doi:10.1021/jacs.5c13143]] - epimerase - PCP
Module Module 6 on lxc26 (NRPS type1): condensation (DCL) - adenylation selecting Trp [NMR [doi:10.1021/jacs.5c13143]] - PCP
Module Module 7 on lxc26 (NRPS type1): condensation (LCL) - adenylation selecting Asp [NMR [doi:10.1021/jacs.5c13143]] - PCP

Enzyme order: lxc3+lxc6|lxc17->lxc7+lxc16+lxc18+lxc19+lxc20->lxc8+lxc9+lxc18+lxc19+lxc20+lxc21->lxc12+lxc13+lxc14->lxc23 => Luxocinnamycin D (CC1=C(/C=C/C(N[C@@H](CO)C(O)=O)=O)C=CC=C1) [doi:10.1021/jacs.5c13143]
Enzyme order: lxc3+lxc6|lxc17->lxc7+lxc16+lxc18+lxc19+lxc20->lxc8+lxc9+lxc18+lxc19+lxc20+lxc21->lxc12+lxc13+lxc14->lxc23->lxc25->lxc4 => Luxocinnamycin C (CC1=C(/C=C/C(N[C@@H](CO)C(N[C@@H]([C@@H](C)O)C(N[C@H](CC2=CC=CC=C2)C(O)=O)=O)=O)=O)C=CC=C1) [doi:10.1021/jacs.5c13143]
Enzyme order: lxc3+lxc6|lxc17->lxc7+lxc16+lxc18+lxc19+lxc20->lxc8+lxc9+lxc18+lxc19+lxc20+lxc21->lxc12+lxc13+lxc14->lxc23->lxc25->lxc26 => Luxocinnamycin B (CC1=C(/C=C/C(N[C@@H](CO)C(N[C@@H]([C@@H](C)O)C(N[C@H](CC2=CC=CC=C2)C(N[C@@H]([C@@H](O)[C@@](C(C=CC=C3)=C3N4)(O)N5[C@@H](CC(O)=O)C4=O)C5=O)=O)=O)=O)=O)C=CC=C1) [doi:10.1021/jacs.5c13143]
Enzyme order: lxc3+lxc6|lxc17->lxc7+lxc16+lxc18+lxc19+lxc20->lxc8+lxc9+lxc18+lxc19+lxc20+lxc21->lxc12+lxc13+lxc14->lxc23->lxc24->lxc25->lxc26 => Luxocinnamycin A (CC1=C(/C=C/C(N[C@@H](COC([C@H](CC(O)=O)NC([C@@H](NC([C@H](N2)CC3=CC=CC=C3)=O)[C@H](C(C4=CC=CC=C4N)=O)O)=O)=O)C(O[C@H](C)[C@H](NC([C@H](NC(CN)=O)CC5=CC=CC=C5)=O)C2=O)=O)=O)C=CC=C1) [doi:10.1021/jacs.5c13143]

References: doi:10.1021/jacs.5c13143